Transcriptional regulation mechanism of wheat varieties with different nitrogen use efficiencies in response to nitrogen deficiency stress
Transcriptional regulation mechanism of wheat varieties with different nitrogen use efficiencies in response to nitrogen deficiency stress. Hanxia Wang, et al. BMC Genomics. 2022;23:727. PMC9597979, F7

Phytohormone signal transduction pathway. A ABA; B IAA; C GA; D CTK; E ET

Text mining of the figure suggests these Homo sapiens genes: 108348016, EBF1, EBF2, TF
